# CDK15 (cyclin dependent kinase 15)

Organism: Homo sapiens
Source: PhosphoSitePlus kinase-substrate dataset
Notation: residue and position, then seven residues on each side, with modifiable residues in lower case

Substrates (1):
- PAK4 (p21 (RAC1) activated kinase 4): S291 PGPPGPRsPQREPQR (in vivo and in vitro)
